Irf1: innate immunity interactions
Curated in InnateDB. Organism: Mus musculus.

Irf1 physically associates with Tap1 promoter (physical association; Irf1 as stimulator). electrophoretic mobility shift assay, macrophage, bone marrow, PMID 14735146